L-methionine biosynthesis via de novo pathway in Streptococcus pneumoniae (strain 70585)

Class: Amino-acid biosynthesis

Sub-pathway: O-acetyl-L-homoserine from L-homoserine
Step 1 of 1: Homoserine O-acetyltransferase, gene metAA (SP70585_1617), UniProt C1C8G7, EC 2.3.1.31
  L-homoserine + acetyl-CoA = O-acetyl-L-homoserine + CoA [RHEA:13701]
  Location: Cytoplasm
  Evidence for the pathway: by sequence model
